Text mining of the figure suggests these Homo sapiens genes: H19, EZH2, HMGA2, MIR675, CTNNB1, CDH1

Caption: E-cadherin suppression, which is universally regarded as the hallmark of the EMT process, is mediated by H19/miR-675 through different mechanisms as reported recently. The detailed description of the pathways are described in the text. Whichever signaling pathway is involved in the up-regulation of H19/miR-675, or by whichever mechanism H19 modulates its downstream targets, the end result is one phenotype - the ablation of E-cadherin.
Paper: The role of the oncofetal H19 lncRNA in tumor metastasis: orchestrating the EMT-MET decision. Imad J. Matouk, et al. Oncotarget. 2016 Jan 26;7(4):3748-3765. PMC4826167, F2
Pathway figure: The role of the oncofetal H19 lncRNA in tumor metastasis
